Organism: Homo sapiens

Receptors in cell-cell communication lists:
- AGER (Advanced glycation end product-specific receptor): listed by ConnectomeDB2025; PMID 14623906

Ligand: ITGAX
Protein name: Integrin alpha-X